Complex: CTLH complex
Species: Homo sapiens
Database: CORUM
Description: ARMC8-alpha (Q8IUR7-2) and ARMC8-beta (Q8IUR7-6) are splice variants of ARMC8.According to PMID:17467196, isoform ARMC8-alpha is shown in NM_015396, and isoform ARMC8-beta is shown in NM_213654.
Functions: ubiquitin-dependent protein catabolic process; ubiquitin binding
Cell line: HEK293 cells
Purification: coimmunoprecipitation
Reference: PMID 31285494

Subunits (8):
- RANBP9 (RAN binding protein 9): Ran-binding protein 9
- RMND5A (required for meiotic nuclear division 5 homolog A): E3 ubiquitin-protein transferase RMND5A
- ARMC8 (armadillo repeat containing 8): Armadillo repeat-containing protein 8
- MAEA (macrophage erythroblast attacher, E3 ubiquitin ligase): E3 ubiquitin-protein transferase MAEA
- GID4 (GID complex subunit 4 homolog): Glucose-induced degradation protein 4 homolog
- GID8 (GID complex subunit 8 homolog): Glucose-induced degradation protein 8 homolog
- MKLN1 (muskelin 1): Muskelin
- WDR26 (WD repeat domain 26): WD repeat-containing protein 26
